iNRG857_1313: Glycolysis/Gluconeogenesis
Organism: Escherichia coli O83:H1 str. NRG 857C
22 reactions and 32 genes.

reaction | equation | compartment | EC | gene rule | PMID
Enolase | D-Glycerate 2-phosphate <-> H2O + Phosphoenolpyruvate | cytosol | 4.2.1.11 | eno [NRG857_13605] | -
Pyruvate kinase | ADP + H+ + Phosphoenolpyruvate -> ATP + Pyruvate | cytosol | 2.7.1.40 | NRG857_09295 or NRG857_08395 | -
Pyruvate dehydrogenase | CoA + NAD+ + Pyruvate -> Acetyl-CoA + CO2 + NADH | cytosol | 1.8.1.4, 1.2.1.51, 1.2.4.1, 2.3.1.12 | aceE [NRG857_00595] and aceF [NRG857_00600] and NRG857_00605 | -
Phosphoenolpyruvate synthase | ATP + H2O + Pyruvate -> AMP + 2 H+ + Phosphoenolpyruvate + Phosphate | cytosol | 2.7.9.2 | NRG857_08530 | -
Glucose-1-phosphatase | D-Glucose 1-phosphate + H2O -> D-Glucose + Phosphate | periplasm | 3.1.3.10 | NRG857_04860 | -
Phosphoglycerate mutase | D-Glycerate 2-phosphate <-> 3-Phospho-D-glycerate | cytosol | 5.4.2.1, 5.4.2.11, 5.4.2.12 | NRG857_17970 or NRG857_22235 or gpmA [NRG857_03340] | -
Phosphoglycerate kinase | 3-Phospho-D-glycerate + ATP <-> 3-Phospho-D-glyceroyl phosphate + ADP | cytosol | 2.7.2.3 | pgk [NRG857_14345] | -
Glyceraldehyde-3-phosphate dehydrogenase | Glyceraldehyde 3-phosphate + NAD+ + Phosphate <-> 3-Phospho-D-glyceroyl phosphate + H+ + NADH | cytosol | 1.2.1.12, 1.2.1.59 | NRG857_08910 | -
Fructose 6-phosphate aldolase | D-Fructose 6-phosphate <-> Dihydroxyacetone + Glyceraldehyde 3-phosphate | cytosol | 4.1.2 | NRG857_03700 or NRG857_19720 | -
Fructose-bisphosphate aldolase | D-Fructose 1,6-bisphosphate <-> Dihydroxyacetone phosphate + Glyceraldehyde 3-phosphate | cytosol | 4.1.2.13 | NRG857_10645 or NRG857_08880 or NRG857_14340 | -
Triose-phosphate isomerase | Dihydroxyacetone phosphate <-> Glyceraldehyde 3-phosphate | cytosol | 5.3.1.1 | tpiA [NRG857_19565] | -
Glucose-6-phosphate phosphatase | D-Glucose 6-phosphate + H2O -> D-Glucose + Phosphate | cytosol | 3.1.3.9, 3.1.3.58 | NRG857_03685 | -
Hexokinase (D-glucose:ATP) | ATP + D-Glucose -> ADP + D-Glucose 6-phosphate + H+ | cytosol | 2.7.1.1, 2.7.1.2 | glk [NRG857_12000] | -
Glucose-6-phosphate isomerase | D-Glucose 6-phosphate <-> D-Fructose 6-phosphate | cytosol | 5.3.1.9 | pgi [NRG857_20110] | -
Phosphofructokinase | ATP + D-Fructose 6-phosphate -> ADP + D-Fructose 1,6-bisphosphate + H+ | cytosol | 2.7.1.11 | NRG857_19550 or NRG857_08635 | -
Fructose-bisphosphatase | D-Fructose 1,6-bisphosphate + H2O -> D-Fructose 6-phosphate + Phosphate | cytosol | 3.1.3.11 | glpX [NRG857_19595] or NRG857_21525 or yggF | -
1,4-alpha-glucan branching enzyme (glycogen -> bglycogen) | Glycogen -> Branching glycogen | cytosol | 2.4.1.18 | NRG857_17030 | -
Glycogen phosphorylase | Branching glycogen + Phosphate -> D-Glucose 1-phosphate | cytosol | 2.4.1.1 | NRG857_16915 | -
Glucose-1-phosphate adenylyltransferase | ATP + D-Glucose 1-phosphate + H+ -> ADPglucose + Diphosphate | cytosol | 2.7.7.27 | glgC [NRG857_17020] | -
Glycogen synthase (ADPGlc) | ADPglucose -> ADP + Glycogen + H+ | cytosol | 2.4.1.21 | glgA [NRG857_17015] | -
Glycogen phosphorylase | Glycogen + Phosphate -> D-Glucose 1-phosphate | cytosol | - | NRG857_16915 | -
Glycogen debranching enzyme (bglycogen -> glycogen) | Branching glycogen -> Glycogen | cytosol | 2.4.1.18 | NRG857_17025 | -

Genes: eno, NRG857_03700, NRG857_19720, NRG857_04860, NRG857_03685, NRG857_17030, NRG857_16915, glgA, NRG857_08910, NRG857_17025, glgC, NRG857_10645, NRG857_08880, NRG857_14340, glpX, NRG857_21525, yggF, glk, aceE, aceF, NRG857_00605, NRG857_19550, NRG857_08635, pgi, pgk, NRG857_17970, NRG857_22235, gpmA, NRG857_08530, NRG857_09295, NRG857_08395, tpiA